MNXR175301: 1,2-dihydrosantonin:NAD(P)+ 1,2-oxidoreductase

Reaction: 1,2-dihydro-alpha-santonin (MNXM1371430) + NAD(P) (MNXM137) = NAD(P)H (MNXM162231) + alpha-santonin (MNXM732671)
Not balanced or not checked.
Compounds:
- 1,2-dihydro-alpha-santonin (MNXM1371430; chebi:16850), C15H20O3, charge 0, SMILES CC1=C2[C@H]3OC(=O)[C@@H](C)[C@@H]3CC[C@@]2(C)CCC1=O
- NAD(P) (MNXM137; metacycM:NAD-P-OR-NOP), C21H25N7O14P2*, charge -1, SMILES [*]O[C@@H]1[C@H](O)[C@@H](COP(=O)([O-])OP(=O)([O-])OC[C@H]2O[C@@H]([N+]3=CC=CC(C(N)=O)=C3)[C@H](O)[C@@H]2O)O[C@H]1N1C=NC2=C(N)N=CN=C21
- NAD(P)H (MNXM162231; metacycM:NADH-P-OR-NOP), C21H26N7O14P2*, charge -2, SMILES [*]O[C@@H]1[C@H](O)[C@@H](COP(=O)([O-])OP(=O)([O-])OC[C@H]2O[C@@H](N3C=CCC(C(N)=O)=C3)[C@H](O)[C@@H]2O)O[C@H]1N1C=NC2=C1N=CN=C2N
- alpha-santonin (MNXM732671; chebi:16363), C15H18O3, charge 0, SMILES CC1=C2[C@H]3OC(=O)[C@@H](C)[C@@H]3CC[C@@]2(C)C=CC1=O
EC numbers: 1.3.1.47 (alpha-santonin 1,2-reductase)

The same reaction in each source database:
- ModelSEED rxn19148 (1,2-dihydrosantonin:NAD(P)+ 1,2-oxidoreductase; ALPHA-SANTONIN-12-REDUCTASE-RXN.c; alpha-santonin 1,2-reductase): 1,2-Dihydrosantonin + NAD-P-OR-NOP = H+ + alpha-Santonin + NADH-P-OR-NOP
